MNXR102575: phosphatidylglycerol phosphate phosphatase (C19:0)

Reaction: Phosphatidylglycerol (dimethylstearoyl, C19:0) (MNXM12653) + phosphate (MNXM9) = Phosphatidylglycerophosphate (dituberculostearoyl, C19:0) (MNXM92563) + H2O (WATER)
Not balanced or not checked.
Compounds:
- Phosphatidylglycerol (dimethylstearoyl, C19:0) (MNXM12653; biggM:pg190)
- phosphate (MNXM9; chebi:43474), HO4P, charge -2, SMILES [H]OP(=O)([O-])[O-]
- Phosphatidylglycerophosphate (dituberculostearoyl, C19:0) (MNXM92563; biggM:pgp190)
- H2O (WATER; mnx:WATER), H2O, charge 0, SMILES [H]O[H]

The same reaction in each source database:
- BiGG PGPP190: Phosphate + Phosphatidylglycerol (dimethylstearoyl, C19:0) = H2O H2O + Phosphatidylglycerophosphate (dituberculostearoyl, C19:0)
- ModelSEED rxn10714 (phosphatidylglycerol phosphate phosphatase (C19:0); PGPP190): H2O + Phosphatidylglycerophosphate (dituberculostearoyl, C19:0) = Phosphate + H+ + Phosphatidylglycerol (dimethylstearoyl, C19:0)
